RHEA:14373: 5beta-cholestane-3alpha,7alpha,12alpha-triol + 2 reduced [adrenodoxin] + O2 + 2 H(+) = (25R)-5beta-cholestane-3alpha,7alpha,12alpha,26-tetrol + 2 oxidized [adrenodoxin] + H2O

Left side:
- 5beta-cholestane-3alpha,7alpha,12alpha-triol [5β-cholestane-3α,7α,12α-triol]: CHEBI:16496; formula C27H48O3, charge 0; SMILES CC(C)CCC[C@@H](C)[C@H]1CC[C@H]2[C@@H]3[C@H](O)C[C@@H]4C[C@H](O)CC[C@]4(C)[C@H]3C[C@H](O)[C@]12C
- O2 [dioxygen]: CHEBI:15379; formula O2, charge 0; SMILES O=O
- 2 x reduced [adrenodoxin]: GENERIC:9998; reactive part [2Fe-2S](1+) (CHEBI:33738)
- 2 x H(+) [hydron]: CHEBI:15378; formula H, charge 1; SMILES [H+]
Right side:
- (25R)-5beta-cholestane-3alpha,7alpha,12alpha,26-tetrol [(25R)-5β-cholestane-3α,7α,12α,26-tetrol]: CHEBI:48939; formula C27H48O4, charge 0; SMILES C[C@@H](CO)CCC[C@@H](C)[C@H]1CC[C@H]2[C@@H]3[C@H](O)C[C@@H]4C[C@H](O)CC[C@]4(C)[C@H]3C[C@H](O)[C@]12C
- H2O [water]: CHEBI:15377; formula H2O, charge 0; SMILES O
- 2 x oxidized [adrenodoxin]: GENERIC:9999; reactive part [2Fe-2S](2+) (CHEBI:33737)
Reaction SMILES (left to right): [H][C@@]12C[C@H](O)CC[C@]1(C)[C@@]1([H])C[C@H](O)[C@@]3(C)[C@@]([H])(CC[C@]3([H])[C@H](C)CCCC(C)C)[C@]1([H])[C@H](O)C2.S1[Fe]S[Fe+]1.S1[Fe]S[Fe+]1.O=O.[H+].[H+]>>[H][C@@]12C[C@H](O)CC[C@]1(C)[C@@]1([H])C[C@H](O)[C@@]3(C)[C@@]([H])(CC[C@]3([H])[C@H](C)CCC[C@@H](C)CO)[C@]1([H])[C@H](O)C2.S1[Fe+]S[Fe+]1.S1[Fe+]S[Fe+]1.[H]O[H]
Status: approved, chemically balanced.
Cross-references: MetaCyc CHOLESTANETRIOL-26-MONOOXYGENASE-RXN; KEGG R04807
Comment: RHEA:14373 part of RHEA:34631

Enzymes curated in Swiss-Prot (4 proteins, 4 organisms):
- Homo sapiens (Human): CYP27A1, Sterol 26-hydroxylase, mitochondrial (Q02318; physiological direction left-to-right; experimental; PMID:11412116, PMID:1708392, PMID:7915755)
- Mus musculus (Mouse): Cyp27a1, Sterol 26-hydroxylase, mitochondrial (Q9DBG1; physiological direction left-to-right; by similarity)
- Oryctolagus cuniculus (Rabbit): CYP27A1, Sterol 26-hydroxylase, mitochondrial (P17177; physiological direction left-to-right; by similarity)
- Rattus norvegicus (Rat): Cyp27a1, Sterol 26-hydroxylase, mitochondrial (P17178; physiological direction left-to-right; by similarity)

Literature: PMID:19450562, PMID:11412116, PMID:1708392, PMID:8496170, PMID:9660774, PMID:2322231, PMID:2722778, PMID:6423637
